Relations of Homo sapiens ZNF423 in Comparative Toxicogenomics Database, through Pathway Commons
Pathway Commons computed the links between genes from records about chemicals. Many just mean that two genes share a chemical or a treatment in the cited papers.

ZNF423 has its expression controlled by NOG [PMID 27188386].
ZNF423 is affected by (+)-catechin [PMID 24763279]; 2,3,7,8-tetrachlorodibenzodioxine [PMID 20106945, 21632981]; 4,4'-sulfonyldiphenol [PMID 31601247]; Aflatoxin B2 alpha [PMID 30157460]; O-methyleugenol [PMID 32234424]; aflatoxin B1 [PMID 30157460, 32234424]; all-trans-retinoic acid [PMID 21934132]; atrazine [PMID 22378314]; benzo[a]pyrene [PMID 27901495, 30157460, 32234424]; benzo[e]pyrene [PMID 30157460]; bisphenol A [PMID 20170705, 31601247]; crocidolite asbestos [PMID 25351596]; cytarabine [PMID 21198554]; dorsomorphin [PMID 27188386]; fulvestrant [PMID 31601247]; genistein [PMID 26865667]; lead(0) [PMID 28903495]; lithium chloride [PMID 23527032]; methapyrilene [PMID 30157460]; methyl methanesulfonate [PMID 23649840]; methylmercury chloride [PMID 23179753, 26272509, 27188386]; silicon dioxide [PMID 25351596]; sodium arsenite [PMID 28589171]; tunicamycin [PMID 22378314]; valproic acid [PMID 23179753, 28001369, 29154799].
ZNF423 is affected by vorinostat [PMID 27188386].